Lipoprotein biosynthesis (signal peptide cleavage) in Salmonella agona (strain SL483)

Class: Protein modification

Member: Lipoprotein signal peptidase, gene lspA (SeAg_B0052), UniProt B5F725, EC 3.4.23.36
  Release of signal peptides from bacterial membrane prolipoproteins. Hydrolyzes -Xaa-Yaa-Zaa-|-(S,diacylglyceryl)Cys-, in which Xaa is hydrophobic (preferably Leu), and Yaa (Ala or Ser) and Zaa (Gly or Ala) have small, neutral side chains.
  Location: Cell inner membrane; Multi-pass membrane protein
  Function: This protein specifically catalyzes the removal of signal peptides from prolipoproteins.
  Evidence for the pathway: by sequence model
